Data on one enzyme class from the literature (BRENDA)
Reaction: (2E,6E)-farnesyl diphosphate = (+)-thujopsene + diphosphate

Natural substrates and products:
- (2E,6E)-farnesyl diphosphate -> (+)-thujopsene + diphosphate; Arabidopsis thaliana [Wu 2005, Tholl 2005]

Substrates and products:
- (2E,6E)-farnesyl diphosphate -> (+)-thujopsene + diphosphate (the recombinant enzyme produces (+)-alpha-barbatene, (+)-thujopsene and (+)-beta-chamigrene plus traces of other sesquiterpenoids); Arabidopsis thaliana [Tholl 2005]
- (2E,6E)-farnesyl diphosphate -> (+)-thujopsene + diphosphate (the recombinant enzyme produces 27.3% (+)-alpha-barbatene, 17.8% (+)-thujopsene and 9.9% (+)-beta-chamigrene); Arabidopsis thaliana [Wu 2005]

Source tissue:
- flower (expressed in several parts of the Arabidopsis flower, strong expression of At5g44630 in intrafloral nectaries); Arabidopsis thaliana [Tholl 2005]

Cloning:
- expression in Escherichia coli; Arabidopsis thaliana [Tholl 2005]

Enzyme: EC 4.2.3.79: thujopsene synthase.
Class: Lyases > Carbon-oxygen lyases > Acting on phosphates
Synonyms: At5g44630
Protein:
- BS (Q4KSH9); Arabidopsis thaliana [Wu 2005, Tholl 2005]
Names used:
- At5g44630 (ordered locus name); Arabidopsis thaliana [Wu 2005, Tholl 2005]

References:
[Wu 2005] Wu, S.; Schoenbeck, M.A.; Greenhagen, B.T.; Takahashi, S.; Lee, S.; Coates, R.M.; Chappell, J. Surrogate splicing for functional analysis of sesquiterpene synthase genes (2005), Plant Physiol., 138, 1322-1333.
[Tholl 2005] Tholl, D.; Chen, F.; Petri, J.; Gershenzon, J.; Pichersky, E. Two sesquiterpene synthases are responsible for the complex mixture of sesquiterpenes emitted from Arabidopsis flowers (2005), Plant J., 42, 757-771.